Regulator: TUBB
Type: protein
Organism: Homo sapiens
Identifier: P07437
Protein name: Tubulin beta chain

Targets:
1. TUBB down-regulates the activity of SMAD2 by binding. PMID 17429065
2. TUBB down-regulates SMAD2 by binding. PMID 17429065
3. TUBB down-regulates SMAD3 by binding. PMID 17429065
4. TUBB down-regulates the activity of SMAD3 by binding. PMID 17429065